HSPD1 (Homo sapiens): relations recorded in Comparative Toxicogenomics Database
Gene-to-gene relations here were derived automatically, often by joining two papers through a shared chemical. They need not mean that one gene acts on the other.

HSPD1 catalyses a step that precedes the step catalysed by IL1B [PMID 20351780].
HSPD1 changes the state of ATP5PF [PMID 15949477, 20351780]; BCL2 [PMID 17136320, 20351780]; BID [PMID 19464277, 20351780, 23660334]; CASP3 [PMID 19464277, 20351780, 23660334, 26884717]; IL2 [PMID 20351780, 22429591]; MMP2 [PMID 11929863, 17561096, 20351780]; PARP1 [PMID 20351780, 24100277]; PRNP [PMID 19697239, 20351780]; PTK2 [PMID 16124896, 17888894, 19464277, 20351780, 22440610, 22710416 and 2 more]; TP53 [PMID 17136320, 20351780, 22886373].
HSPD1 controls production of reactive oxygen species [PMID 20351780].
HSPD1 has its expression controlled by ATG5 [PMID 29938581]; BNIP3L [PMID 32142837]; EGF [PMID 32092105]; FGF2 [PMID 37664457]; IFNG [PMID 31596606]; INS [PMID 28628672, 31596606]; MIR184 [PMID 35690295]; NAT10 [PMID 35877022]; NOG [PMID 27188386]; PSME4 [PMID 32368861].
HSPD1 has its state changed by ALDH2 [PMID 18232660, 25263579]; APP [PMID 17964426, 18232660]; ATOX1 [PMID 14534351, 15359738, 32278528]; ATP7A [PMID 11350187, 14534351, 14985339, 15359738, 15467011, 15923132 and 6 more]; ATP7B [PMID 14534351, 15359738, 16549536, 24368744, 24522273, 32278528]; BGN [PMID 18232660, 35234341]; CLDN3 [PMID 14534351, 15359738, 23053666]; CLDN4 [PMID 14534351, 15359738, 23053666]; CP [PMID 12572680, 18232660]; FLOT1 [PMID 22669515, 25895662]; FLOT2 [PMID 22669515, 25895662]; LSS [PMID 18247327, 21106941]; MTHFR [PMID 14534351, 15359738, 24583748]; OGA; OTUB1 [PMID 18232660, 35234341]; SCO1 [PMID 14534351, 15359738, 21563821]; SCO2 [PMID 14534351, 15359738, 21563821, 23345593]; SELENBP1 [PMID 14534351, 15359738, 23720494]; SLC31A1 [PMID 14534351, 15359738, 25594011, 32278528]; SLC31A2 [PMID 14534351, 15359738, 24522273]; SLC7A11 [PMID 18232660, 35234341]; SMIM1 [PMID 14534351, 15359738, 23720494].
HSPD1 is affected by (+)-catechin [PMID 15465739]; 1-chloro-2,4-dinitrobenzene; 17alpha-ethynylestradiol [PMID 19631796]; 17beta-estradiol [PMID 14605097, 16514628, 36460128]; 2,3,7,8-tetrachlorodibenzodioxine [PMID 15056799]; 2-methylcholine [PMID 21179406]; 3,3',5,5'-tetrabromobisphenol A [PMID 30098271]; 3-isobutyl-1-methyl-7H-xanthine [PMID 28628672, 31596606]; 4-hydroxynon-2-enal; 5-methyl-4-oxido-2-pyrazin-4-iumcarboxylic acid [PMID 25352640]; Arsenic [PMID 19818359]; Arsenic Trioxide [PMID 19417148, 20458559, 22521957, 27430728, 28755286, 29288301 and 2 more]; Bisphenol B [PMID 34186270]; CCCP [PMID 32142837]; Copper [PMID 20931265, 20971185, 22692975]; Delta(9)-tetrahydrocannabinol [PMID 18163980]; FR900359 [PMID 37730182]; Flavonoids analog [PMID 15465739]; Fusaric acid [PMID 30582969]; Glucose [PMID 17855661]; Gold [PMID 28433809]; N-acetyl-L-cysteine [PMID 32092105, 35065218]; N-methyl-4-phenylpyridinium [PMID 24675778]; Resveratrol [PMID 22234583, 23255428, 24170104]; Rosiglitazone [PMID 31596606].
HSPD1 is affected by Tenofovir [PMID 27041070]; Vincristine [PMID 23649840]; Zinc deficiency [PMID 18593933]; acrylamide [PMID 32763439]; afimoxifene [PMID 16514628]; aflatoxin B1 [PMID 27153756]; albendazole [PMID 16861626]; all-trans-retinoic acid [PMID 12875902, 17318229, 20117194, 33167477]; antimycin A [PMID 33512557]; aristolochic acid A [PMID 33212167]; arsenite(3-) [PMID 24315374]; atrazine [PMID 22378314]; azoxystrobin [PMID 33512557]; bisphenol A [PMID 21786754, 24909818, 25181051, 29027980, 30903817, 32145629 and 2 more]; bisphenol F [PMID 28628672, 34186270]; cadmium atom [PMID 11985888, 21120746, 24284285, 25058597, 32142837, 37022104]; cadmium dichloride [PMID 10802388, 11985888, 12160620, 17582521, 18560533, 21297351 and 4 more]; caffeine [PMID 35688186]; calcitriol [PMID 12875902]; chloropicrin [PMID 26352163]; cocaine [PMID 19393250]; colforsin daropate hydrochloride [PMID 32092105]; copper(II) sulfate [PMID 19549813, 19789285, 20599845, 29288301, 29705531, 31473897]; curcumin [PMID 27430728]; cylindrospermopsin [PMID 27494769].
HSPD1 is affected by deguelin [PMID 33512557]; desferrioxamine B [PMID 19515424, 24170104, 35690295]; dexamethasone [PMID 28628672, 31596606]; diallyl trisulfide [PMID 19550292]; dichlorine [PMID 35065218]; dicrotophos [PMID 28302478]; dihydroxyacetone [PMID 32506039]; dioxygen; disodium selenite [PMID 18175754]; dorsomorphin [PMID 27188386]; doxorubicin [PMID 17680992, 29803840]; drospirenone [PMID 19631796]; enzyme inhibitor [PMID 23301498]; ethyl methanesulfonate [PMID 23649840]; fenbuconazole [PMID 15942997]; ferric ammonium citrate [PMID 19515424]; flavone [PMID 14750173]; formaldehyde [PMID 20655997, 23649840]; fulvestrant [PMID 16514628]; geldanamycin [PMID 26705709]; graphite [PMID 22157353]; indirubin [PMID 15056799]; indometacin [PMID 28628672]; isotretinoin [PMID 20436886]; ivermectin [PMID 16861626, 32959892].
HSPD1 is affected by lead diacetate [PMID 29660402]; lead(II) chloride [PMID 24419708]; methotrexate [PMID 24449571]; methyl methanesulfonate [PMID 23649840]; methylisothiazolinone [PMID 31629900]; methylmercury chloride [PMID 28001369]; methylparaben [PMID 31745603]; motexafin gadolinium [PMID 16357179]; nickel atom [PMID 25583101]; nitroprusside [PMID 17855661]; ouabain [PMID 17268060, 18247327]; ozone [PMID 35430440]; p-chloromercuribenzoic acid [PMID 27188386]; paracetamol [PMID 12540782, 21420995, 22230336, 27761495]; paraquat [PMID 20883675]; perfluorooctanoic acid [PMID 26879310]; picoxystrobin [PMID 33512557]; poly(ethylene imine) [PMID 28433809]; poly(propyleneimine) analog [PMID 16308212]; polyphenol [PMID 15465739]; potassium dichromate [PMID 18332044]; quartz [PMID 27917503]; quercetin [PMID 14750173, 15583868, 19207037]; raloxifene hydrochloride [PMID 16514628]; retinoid [PMID 28886987].
HSPD1 is affected by ribonucleotide; rotenone [PMID 21536665, 32092105, 33512557]; silicon dioxide [PMID 25895662, 27917503]; sodium arsenite [PMID 10802388, 11353140, 12016162, 12760830, 16014739]; sodium dichromate [PMID 12760830]; stavudine [PMID 27041070]; sulforaphane; sunitinib [PMID 31533062]; tanespimycin [PMID 31370342]; tebufenpyrad [PMID 33512557]; tert-butyl hydroperoxide [PMID 15336504, 35690295]; thapsigargin [PMID 22378314]; thiosemicarbazone [PMID 20931265]; thiostrepton [PMID 22321511]; troglitazone [PMID 19631733]; tunicamycin [PMID 22378314]; valproic acid [PMID 21318169, 23179753]; vorinostat [PMID 20543569]; zidovudine [PMID 27041070]; zinc acetate [PMID 16357179]; zinc pyrithione [PMID 21424779].
HSPD1 is in a complex with BAX.